Reaction: 3,4-Dihydroxy-2-methy-4-[(2E,6E)-farnesyl]-3,4-dihydroquinoline 1-oxide + NAD+ <=> 4-Hydroxy-2-methyl-3-oxo-4-[(2E,6E)-farnesyl]-3,4-dihydroquinoline 1-oxide + NADH + H+
KEGG reaction R11147

## Equation
3,4-Dihydroxy-2-methy-4-[(2E,6E)-farnesyl]-3,4-dihydroquinoline 1-oxide + NAD+ <=> 4-Hydroxy-2-methyl-3-oxo-4-[(2E,6E)-farnesyl]-3,4-dihydroquinoline 1-oxide + NADH + H+

## Compounds
- NAD+ (C00003, C21H28N7O14P2)
- NADH (C00004, C21H29N7O14P2)
- H+ (C00080, H)
- 4-Hydroxy-2-methyl-3-oxo-4-[(2E,6E)-farnesyl]-3,4-dihydroquinoline 1-oxide (C21141, C25H33NO3)
- 3,4-Dihydroxy-2-methy-4-[(2E,6E)-farnesyl]-3,4-dihydroquinoline 1-oxide (C21142, C25H35NO3)

## Substrate-product pairs
- NAD+ / NADH (RC00001)
- 4-Hydroxy-2-methyl-3-oxo-4-[(2E,6E)-farnesyl]-3,4-dihydroquinoline 1-oxide / 3,4-Dihydroxy-2-methy-4-[(2E,6E)-farnesyl]-3,4-dihydroquinoline 1-oxide (RC03369)

## Enzymes
- aurachin B dehydrogenase (EC 1.1.1.394)

## Comment
- the first step of two-step reaction (see R11149, R11147+R11148)

## Cross-references
- RHEA: 48731
